MNXR203822: reaction in the MetaNetX namespace

Reaction: diphosphate + N(6)-hydroxy-dAMP + H(+) = N(6)-hydroxy-dATP + H2O
Mass and charge balanced.
Compounds:
- diphosphate (MNXM11; chebi:33019), HO7P2, charge -3, SMILES [H]OP(=O)([O-])OP(=O)([O-])[O-]
- N(6)-hydroxy-dAMP (MNXM1412836; chebi:233530), C10H12N5O7P, charge -2, SMILES O=P([O-])([O-])OC[C@H]1O[C@@H](N2C=NC3=C2N=CN=C3NO)C[C@@H]1O
- H(+) (MNXM1; mnx:PROTON), H, charge 1, SMILES [H+]
- N(6)-hydroxy-dATP (MNXM50280; chebi:233529), C10H12N5O13P3, charge -4, SMILES O=P([O-])([O-])OP(=O)([O-])OP(=O)([O-])OC[C@H]1O[C@@H](N2C=NC3=C2N=CN=C3NO)C[C@@H]1O
- H2O (WATER; mnx:WATER), H2O, charge 0, SMILES [H]O[H]

The same reaction in each source database:
- Rhea 83971: N(6)-hydroxy-dATP + H2O = N(6)-hydroxy-dAMP + diphosphate + H(+)
